# CMP-N-acetylneuraminate + GM1 <=> CMP + GD1b
KEGG reaction R06005

Equation:
CMP-N-acetylneuraminate + GM1 <=> CMP + GD1b

Enzymes:
* 2.4.99.9 Transferred to (EC 2.4.3.8)

Comment:
* Same as: R04649
